Text mining of the figure suggests these Homo sapiens genes: IGF1, PDK1, IRS4, IRS1, IRS2

Caption: Evolutionarily conserved Insulin/IGF-1 signaling pathway and JNK signaling pathway for FoxO regulation. The binding of Insulin or IGF-1 to the receptors trigger a kinase cascade, which results in FoxO phosphorylation, 14-3-3 binding and nuclear export (left). Cellular ROS stimulates JNK, which phosphorylates and activates FoxO, leading to its nuclear transport (right) []
Paper: Role of FoxO transcription factors in aging and age-related metabolic and neurodegenerative diseases. Shuqi Du, et al. Cell Biosci. 2021;11:188. PMC8561869, F2
Pathway figure: FoxO transcription factors in aging and age-related metabolic and neurodegenerative diseases
